SynGO synapse annotation of Trpv1
Organism: Mus musculus
Type: Gene Ontology causal activity model
Rationale: Figure 1-3: immunogold EM imaging of the mouse hippocampal dentate molecular layer showed TRPV1 particles at dendrites and postsynaptic membranes of symmetric synapses, but not in presynaptic terminals. Importantly, TRPV1 immunolabeling is virtually abolished in TRPV1-KO mice. About 30% of the inhibitory synapses in the ML are TRPV1 immunopositive. Based on the known transmembrane topology of this protein, "integral component of ... membrane" term was selected.. Experimental description: M&M: "6 TRPV1-WT and 3 TRPV1-KO adult (3 month old) mice of either sex were used in this study." antibody: goat anti-TRPV1 antibody (1:100, VR1 (P-19), affinity purified goat polyclonal antibody raised against a peptide mapping near the amino terminus of VR1 of rat origin, sc-12498, Santa Cruz Biotechnology)
Gene products: Trpv1

Annotated activities:
1. activity of Trpv1 [PMID 25775089]
   occurs in: postsynaptic membrane (part of GABA-ergic synapse (part of hippocampal formation)) [PMID 25775089]